Nle1 (MGI:MGI:2429770)
GO-CAM causal activity model. Organism: Mus musculus.

Annotated activities:
- Nle1 acts causally upstream of or within Notch signaling pathway [PMID 16611995, PMID 23231322]
- Nle1 acts causally upstream of or within ribosomal large subunit biogenesis (occurs in hematopoietic stem cell) [PMID 24062412]
- Nle1 has no recorded molecular function [GO_REF:0000015]
- Nle1 acts causally upstream of or within negative regulation of apoptotic process (input Casp3) [PMID 23231322]
- Nle1 acts causally upstream of or within hematopoietic stem cell homeostasis (occurs in bone marrow) [PMID 24062412]
- Nle1 acts causally upstream of or within skeletal system morphogenesis [PMID 24824078]
- Nle1 acts causally upstream of or within somitogenesis [PMID 24875805]
- Nle1 acts causally upstream of or within positive regulation of canonical Wnt signaling pathway [PMID 23231322]
- Nle1 acts causally upstream of or within kidney development [PMID 24875805]
- Nle1 acts causally upstream of or within ribosomal large subunit biogenesis (occurs in hematopoietic multipotent progenitor cell) [PMID 24062412]
- Nle1 acts causally upstream of or within negative regulation of mitotic cell cycle (occurs in hematopoietic stem cell) [PMID 24062412]
- Nle1 acts causally upstream of or within inner cell mass cell differentiation (occurs in inner cell mass) [PMID 16611995]
Other statements:
- Nle1 (located in nucleolus) [PMID 24081661]